kinetin riboside
Homo sapiens, Comparative Toxicogenomics Database, MeSH C527965

Effects on cell and tissue processes:
- kinetin riboside results in decreased cellular metabolic process, in A549 Cells (PMID 35066937)
- kinetin riboside results in decreased cellular metabolic process, in Lung, Cell Line, Tumor (PMID 35066937)
